hsa-miR-4706
Homo sapiens, miRTarBase

Content: experimentally tested microRNA to target interactions; genes are those of the organism named

Weak evidence from HITS-CLIP, PMID 19536157 (2):
C3orf36 TGFA

Weak evidence from HITS-CLIP, PMID 23313552 (1):
- FNDC3B (fibronectin type III domain containing 3B)

Weak evidence from HITS-CLIP, PMID 23824327 (3):
- HOXD11 (homeobox D11)
- PAK4 (p21 (RAC1) activated kinase 4)
- RAB17 (RAB17, member RAS oncogene family)

Weak evidence from HITS-CLIP, PMID 24906430 (1):
CACNA1A

Weak evidence from HITS-CLIP, PMID 28735896 (1):
- REG3A (regenerating family member 3 alpha)

Weak evidence from PAR-CLIP, PMID 20371350 (6):
- FSCN1 (fascin actin-bundling protein 1)
- CTTN (cortactin)
- CC2D1B (coiled-coil and C2 domain containing 1B)
- F2R (coagulation factor II thrombin receptor)
- RGS5 (regulator of G protein signaling 5)
- NFIX (nuclear factor I X)

Weak evidence from PAR-CLIP, PMID 22012620 (2):
- SPRING1 (SREBF pathway regulator in golgi 1)
- SIGLEC12 (sialic acid binding Ig like lectin 12)

Weak evidence from PAR-CLIP, PMID 22291592 (1):
- PDE4C (phosphodiesterase 4C)

Weak evidence from PAR-CLIP, PMID 23446348 (1):
INKA2

Weak evidence from PAR-CLIP, PMID 23592263 (37):
- ARHGAP31 (Rho GTPase activating protein 31)
- ASB6 (ankyrin repeat and SOCS box containing 6)
- ATXN1L (ataxin 1 like)
- BARHL1 (BarH like homeobox 1)
- BTF3L4 (basic transcription factor 3 like 4)
- CALR (calreticulin)
- CASZ1 (castor zinc finger 1)
- CLCN7 (Cl-/H+ antiporter 7)
- DIRAS1 (DIRAS family GTPase 1)
- DISC1 (DISC1 scaffold protein)
- EFHD2 (EF-hand domain family member D2)
- GNAI2 (G protein subunit alpha i2)
- GPR20 (G protein-coupled receptor 20)
- GRB2 (growth factor receptor bound protein 2)
- H2AX (H2A.X variant histone)
- HCFC1 (host cell factor C1)
- HIC1 (HIC ZBTB transcriptional repressor 1)
- KDM6B (lysine demethylase 6B)
- LHFPL3 (LHFPL tetraspan subfamily member 3)
- MKNK2 (MAPK interacting serine/threonine kinase 2)
- MLLT1 (MLLT1 super elongation complex subunit)
- OTUB1 (OTU deubiquitinase, ubiquitin aldehyde binding 1)
- PDZD4 (PDZ domain containing 4)
- PER1 (period circadian regulator 1)
- PPTC7 (protein phosphatase targeting COQ7)
- SCAMP4 (secretory carrier membrane protein 4)
- SEMA3F (semaphorin 3F)
- SLC47A1 (solute carrier family 47 member 1)
- SLC9A3 (solute carrier family 9 member A3)
- SRCIN1 (SRC kinase signaling inhibitor 1)
- TACC3 (transforming acidic coiled-coil containing protein 3)
- THSD4 (thrombospondin type 1 domain containing 4)
- THY1 (Thy-1 cell surface antigen)
- TOR4A (torsin family 4 member A)
- TULP1 (TUB like protein 1)
- VGLL4 (vestigial like family member 4)
- YIPF2 (Yip1 domain family member 2)

Weak evidence from PAR-CLIP, PMID 24398324 (4):
ANKRD45 CTC1 KMT2D SLC10A7

Weak evidence from PAR-CLIP, PMID 26701625 (26):
SLC7A5, ZNF516, ZCCHC3, SBF1, SBK1, CLU, SENP2, ARL8A, LTBP4, GATAD2A, MRPL44, SPECC1L, NFAT5, PEX26, ZNF562, RAB5C, DUSP14, ARHGAP39, CHERP, C1D, AKT1S1, HOXD3, NECTIN1, SH3BGRL3, ZNF787,
MAFK

Weak evidence from PAR-CLIP, PMID 27292025 (4):
ABHD12, GIPC1, OTUD4, TMEM184B
